A biochemical reaction

[Equation]
ATP + Glycine + Peptidyl-carrier protein <=> AMP + Diphosphate + Glycyl-[peptidyl-carrier protein]

[Compounds]
- ATP (C00002, C10H16N5O13P3)
- Diphosphate (C00013, H4P2O7)
- AMP (C00020, C10H14N5O7P)
- Glycine (C00037, C2H5NO2)
- Peptidyl-carrier protein (C21097, HSR)
- Glycyl-[peptidyl-carrier protein] (C22362, C2H4NOSR)

Name of this reaction: glycine:[glycyl-carrier protein] ligase (AMP-forming)
KEGG reaction R12723

[Enzymes]
- glyine---[glycyl-carrier protein] ligase (EC 6.2.1.66)

[Comment]
- two-step reaction (see R12721+R12722)

[Cross-references]
- RHEA: 61699
